S-Glutaryldihydrolipoamide (cpd03672) in ModelSEED biochemistry

formula C13H22NO4S2, charge -1, mass 320.0

BiGG S_gtrdhdlp

Formed in:
- H+ + Lipoamide + 2-Oxoadipate <=> CO2 + S-Glutaryldihydrolipoamide (rxn01424, EC 1.2.4.2)
- Glutaryl-CoA + Dihydrolipoamide <=> CoA + S-Glutaryldihydrolipoamide (rxn01873, EC 2.3.1.61)